Characterization of signaling pathways coupled to melatonin receptors in gastrointestinal smooth muscle
Characterization of signaling pathways coupled to melatonin receptors in gastrointestinal smooth muscle. Rashad Ahmed, et al. Regul Pept. ;184:96-103. PMC3748964, F7

In gastric smooth muscle, melatonin interacts with MT1 receptors, which is coupled to stimulation of phosphoinositide-specific phospholipase C (PLC-β) via Gq. Stimulation of PLC-β activity results in the generation of inositol 1,4,5-trisphosphate (IP3) and IP3-dependent Ca2+ release leading to muscle contraction.

Automatic matches of the figure's words to Homo sapiens gene names (unchecked): PLCB1, MYLK, MYLK2, MYLK3, CALM1, CALM2, CALM3, KRIT1, CAMKMT
